A KEGG ortholog group

Pathways:
Viral protein interaction with cytokine and cytokine receptor (map04061)

Functional classification:
KEGG Orthology (KO) > Brite Hierarchies > Viral protein families > Viral proteins
Viral proteins > dsDNA viruses > Poxviridae
Viral network perturbations [br03223.html] > Cytokine-cytokine receptor interaction

Name of this ortholog: Poxvirus chemokine inhibitor
KEGG ortholog K23381
Symbol: vCCI

References:
Kuo NW et al. Structural insights into the interaction between a potent anti-inflammatory protein, viral CC chemokine inhibitor (vCCI), and the human CC chemokine, Eotaxin-1. J Biol Chem 289:6592-603 (2014) doi:10.1074/jbc.M113.538991
